# Pdpk1, 3-phosphoinositide dependent protein kinase 1 (Mus musculus)

Lipid-related gene in the LIPID MAPS Proteome Database (LMP001285). Gene ID 18607. UniProt Q9Z2A0, Q3TRL2, Q3UGN6.

Synonyms: Pdk1
Map Location: 17 A3.3 17
GO function: 3-phosphoinositide-dependent protein kinase activity (IDA); ATP binding (IEA); phospholipase activator activity (IEA)
GO process: activation of protein kinase B activity (IEA); calcium-mediated signaling (IEA); cell migration (IEA); cellular response to epidermal growth factor stimulus (IEA); cellular response to insulin stimulus (IEA); epidermal growth factor receptor signaling pathway (IEA); extrinsic apoptotic signaling pathway (IEA); focal adhesion assembly (IEA); hyperosmotic response (IDA); negative regulation of protein kinase activity (IEA); negative regulation of transforming growth factor beta receptor signaling pathway (IEA); peptidyl-threonine phosphorylation (IEA); positive regulation of establishment of protein localization to plasma membrane (IEA); positive regulation of phospholipase activity (IEA); positive regulation of release of sequestered calcium ion into cytosol (IEA); regulation of I-kappaB kinase/NF-kappaB signaling (IEA); signal transduction (TAS)
GO component: cell projection (IEA); cytoplasm (IDA); cytoplasmic membrane-bounded vesicle (IDA); cytosol (IEA); plasma membrane (IEA)
Domains: Pleckstrin homology-like domain; Protein kinase domain; Protein kinase, ATP binding site; Protein kinase-like domain; Serine/threonine-protein kinase, active site; Serine/threonine/dual specificity protein kinase, catalytic domain